# Class C Orphans
Organism: Homo sapiens
Source: GPCRdb, subfamily

Members (8):
GPR156, GPR158, GPR179, GPRC5A, GPRC5B, GPRC5C, GPRC5D, GPRC6A